Candidate Homo sapiens genes, from OCR of the figure and alias matching: PROC, LIF, TH, STAR, INS
Candidate Mus musculus genes, from OCR of the figure and alias matching: Proc, pr, Lif, ras, Th, cy, Star

Caption: IL-17 signaling pathway. The red targets are the hub genes involved in Epimedium's therapeutic effect on ischemic stroke.
Paper: Molecular Mechanism of Epimedium Extract against Ischemic Stroke Based on Network Pharmacology and Experimental Validation. Hongbei Xu, et al. Oxid Med Cell Longev. 2022;2022:3858314. PMC9633197, F7
Pathway figure: Molecular Mechanism of Epimedium Extract against Ischemic Stroke Based on Network Pharmacology and Experimental Validation
